# IQGAP2
Organism: Homo sapiens

Complexes listed under this subunit:
1. IQGAP2 x2 [PDB; PDB:4eza, PDB:3iez]